TRMT10C (RNA (guanine-9-) methyltransferase domain containing 1)
Signalling relations curated in SPIKE. Organism: Homo sapiens.

Interacts with: HSD17B10 (IP) [PMID 18984158]